MNXR153780: UDPglucose:1,2-diacylglycerol 3-beta-D-glucosyltransferase (n-C18 4)

Reaction: 3-D-glucosyl-1,2-Diacylglycerol (n-C18 4) + UDP = UDP-alpha-D-glucose + 1,2-Diacyl-sn-glycerol (dioctadec-6-9-12-15-tetraenoyl, n-C18 4)
Not balanced or not checked.
Compounds:
- 3-D-glucosyl-1,2-Diacylglycerol (n-C18 4) (MNXM1091604; biggM:12mgdg184_6_9_12_15)
- UDP (MNXM1102128; chebi:58223), C9H11N2O12P2, charge -3, SMILES O=C1C=CN([C@@H]2O[C@H](COP(=O)([O-])OP(=O)([O-])[O-])[C@@H](O)[C@H]2O)C(=O)N1
- UDP-alpha-D-glucose (MNXM1364019; chebi:58885), C15H22N2O17P2, charge -2, SMILES O=C1C=CN([C@@H]2O[C@H](COP(=O)([O-])OP(=O)([O-])O[C@H]3O[C@H](CO)[C@@H](O)[C@H](O)[C@H]3O)[C@@H](O)[C@H]2O)C(=O)N1
- 1,2-Diacyl-sn-glycerol (dioctadec-6-9-12-15-tetraenoyl, n-C18 4) (MNXM147344; biggM:12dgr184_6_9_12_15)

The same reaction in each source database:
- BiGG 12MGDG184_6_9_12_15 (UDPglucose:1,2-diacylglycerol 3-beta-D-glucosyltransferase (n-C18 4)): H+ + UDP C9H11N2O12P2 + 3-D-glucosyl-1,2-Diacylglycerol (n-C18 4) = UDPglucose + 1,2-Diacyl-sn-glycerol (dioctadec-6-9-12-15-tetraenoyl, n-C18 4)
